Ligands:
compound 76 [PMID: 28657314] (antagonist; pKd 4.7; human; PMID 28657314)
ordesekimab (antibody, binding; human; PMID 36083248)

Target: IL-15